Gene cluster studied by experiment.
Organism: Faecalibacterium prausnitzii SL3/3
Genome: NC_021020.1, 989705-995264
Loci: FPR_RS04860-FPR_RS04865 (FPR_09740-FPR_09750)
Evidence: qPCR, growth assay
PMID: 34061597

Genes in order:

FPR_RS04860, 1-3072 (+): CAZyme, GH3
FPR_RS04865, 3143-5560 (+): CAZyme, GH3

This is beta-mannooligosaccharide degradation locus of Faecalibacterium prausnitzii SL3/3 (PUL0659).